A KEGG ortholog group

Reactions catalysed:
* 5 Methylmalonyl-CoA + 2 Malonyl-CoA + (2S)-Ethylmalonyl-CoA + 7 NADPH + 7 H+ <=> 8 CoA + Tylactone + 8 CO2 + 3 H2O + 7 NADP+ (R06448)

Pathways:
* Biosynthesis of 12-, 14- and 16-membered macrolides (map00522)
* Type I polyketide structures (map01052)
* Metabolic pathways (map01100)

Modules:
* Tylosin biosynthesis, methylmalonyl-CoA + malonyl-CoA => tylactone => tylosin (M00773)

Functional classification:
* KEGG Orthology (KO) > Brite Hierarchies > Protein families: metabolism > Polyketide biosynthesis proteins
* Polyketide biosynthesis proteins > Polyketide synthase (PKS) > Modular type I PKS > cis-AT PKS > Tylactone synthase

The ortholog described above: tylactone synthase 5
KEGG ortholog K24558
Symbol: tylG5

References:
* Rawlings BJ. Type I polyketide biosynthesis in bacteria (part B). Nat Prod Rep 18:231-81 (2001) doi:10.1039/B100191O
* Butler AR et al. Impact of thioesterase activity on tylosin biosynthesis in Streptomyces fradiae. Chem Biol 6:287-92 (1999) doi:10.1016/S1074-5521(99)80074-X
